pirimiphos methyl
organism not stated, Comparative Toxicogenomics Database, MeSH C014153

Pirimiphos methyl results in decreased activity of protein:
- ACHE (PMID 21251949)
